NSRP1
Organism: Homo sapiens
Identifier: Q9H0G5
Protein name: Nuclear speckle splicing regulatory protein 1

Regulation collected from pathway and interaction resources:
- AR (Androgen receptor) regulates transcription of NSRP1 [HTRIdb; PMID 20610535]
- Binding partners, no direction known: SRPK2 [HINT, InnateDB; PMID 23602568, 35271311]

Intercellular roles and location: intracellular